Candidate Homo sapiens genes, from OCR of the figure and alias matching: DKK1, SOX9, COL2A1, ACAN, MMP13, LRP4, LRP6, LRP5

Caption: Agrin and LRP4 are central to a chondrogenic signalling network. Agrin is a paracrine signal which supports chondrocyte differentiation through a pathway requiring both LRP4 and α-dystroglycan which upregulates SOX9 and its transcriptional targets COL2A1 and ACAN. Agrin-induced chondrocyte differentiation is not associated with chondrocyte hypertrophy. LRP4 interacts with other pathways regulating chondrocyte differentiation including WNTs and BMPs. ACAN, aggrecan; BMPs, bone morphogenetic proteins; COL2A1, collagen type II; FZD; frizzled receptor; LRP, low-density lipoprotein receptor-related protein; MMP, matrix metalloproteinase.
Paper: Agrin mediates chondrocyte homeostasis and requires both LRP4 and α-dystroglycan to enhance cartilage formation in vitro and in vivo. Suzanne Eldridge, et al. Ann Rheum Dis. 2016 Jun;75(6):1228-1235. PMC4760904, Figure 6
Pathway figure: Agrin and LRP4 are central to a chondrogenic signalling network
